Caption: The association of alcohol consumption with the methionine cycle. Methionine metabolism primarily occurs in the liver and involves two main components: the transmethylation cycle, which generates S-adenosylmethionine (SAM) and its subsequent metabolism into homocysteine (SAH), and the transsulfuration pathway, which produces reduced homocysteine into glutathione (GSH). These processes require the involvement of folic acid, vitamin B6, and vitamin B12. Drinking alcohol is intricately linked to the methionine cycle, which generates methyl groups that serve as substrates for DNA and histone methylation in epigenetics. Alcohol consumption can alter epigenetic modifications by affecting the intermediates, enzymes, and cofactors involved in the methionine cycle. It reduces the levels of folate, methionine, SAM, vitamin B6, and vitamin B12 in the body. Ethanol consumption upregulated MAT1A and MAT2A gene expression. Folic acid can lead to a decrease in DNMT3a expression, which downregulates the methylation level of the forkhead Box P3(FOXP3) promoter region, thereby increasing the abundance of FOXP3 expression, an important transcription factor for Treg cells, which can alleviate liver inflammatory injury in ALD. 5-MTHF, 5-methyltetrahydrofolate; DNMT, DNA methyltransferase; FOXP3, forkhead Box P3; GSH, glutathione; GSSG, oxidized glutathione; MAT, methionine adenosyltransferase.; SAH, S-adenosylhomocysteine; SAM, S-adenosylmethionine; THF, tetrahydrofolate; Treg Regulatory T cell
Paper: Unraveling the Complex Interplay between Epigenetics and Immunity in Alcohol-Associated Liver Disease: A Comprehensive Review. Yali Liu, et al. Int J Biol Sci. 2023;19(15):4811-4830. PMC10539712, F2
Pathway figure: Unraveling the Complex Interplay between Epigenetics and Immunity in Alcohol-Associated Liver Disease: A Comprehensive Review
